Reaction: Phe-Ser + L-lysine = Lys-Phe-Ser + H(+) + H2O
Mass and charge balanced.
Compounds:
- Phe-Ser (MNXM107702; chebi:71032), C12H16N2O4, charge 0, SMILES N[C@@H](CC1=CC=CC=C1)C(=O)N[C@@H](CO)C(=O)O
- L-lysine (MNXM1364268; chebi:32551), C6H15N2O2, charge 1, SMILES [NH3+]CCCC[C@H]([NH3+])C(=O)[O-]
- Lys-Phe-Ser (MNXM168268; sabiorkM:24566), C18H28N4O5, charge 0, SMILES NCCCCC(N)C(O)=NC(CC1=CC=CC=C1)C(O)=NC(CO)C(=O)O
- H(+) (MNXM1; mnx:PROTON), H, charge 1, SMILES [H+]
- H2O (WATER; mnx:WATER), H2O, charge 0, SMILES [H]O[H]

The same reaction in each source database:
- SABIO-RK: H2O + Lys-Phe-Ser = Lysine + Phe-Ser

Names: membrane alanyl aminopeptidase
EC numbers: 3.4.11.2 (membrane alanyl aminopeptidase)
Source identifiers: SABIO-RK 9782
MetaNetX MNXR133994
